Possible Homo sapiens genes, matched automatically to the figure's text: FGFR4, CYP7A1, CYP27A1, CYP7B1, CYP8B1, MAFG, MICE

Caption: The classic bile acid synthesis pathway is initiated by cholesterol 7α-hydroxylase (CYP7A1) to synthesize two primary bile acids, cholic acid (CA) and chenodeoxycholic acid (CDCA). Cholic acid synthesis requires sterol 12α-hydroxylase (Cyp8B1). Mitochondrial sterol 27-hydroxylase (CYP27A1) catalyzes steroid-side chain oxidative cleavage. In the alternative pathway, side-chain cleavage by CYP27A1 precedes 7α-hydroxylation by oxysterol 7α-hydroxylase (CYP7B1) to synthesize oxidized sterols (oxysterols) in most tissues. In mice, CDCA is converted to α- and β-muricholic acids (MCAs). Most bile acids are conjugated to taurine (T) in mice, and secreted into bile, stored in the gallbladder. After each meal, bile acids are secreted into the intestinal tract for absorption and transport of nutrients. In the intestine, bacteria bile salt hydrolase de-conjugated bile acids and then bacteria 7α-dehydroxylase activity removed a 7α-HO group from CA and CACA to form deoxycholic acid (DCA) and lithocholic acid (LCA), respectively, and other secondary bile acids as indicated. FXR/MAFG signaling directly inhibits CYP8B1 and CYP27A1 in the classic pathway and may also inhibit CYP27A1 and CYP7B1 in the alternative pathway (Pathway 1). In the liver, FXR induces SHP to inhibit transactivation of the CYP7A1/CYP8B1 gene (Pathway 2). In the intestine, FXR induces FGF15, which is transported via portal circulation to the liver to activate a membrane FGF receptor 4 (FGFR4)/β-Klotho signaling to inhibit CYP7A1/CYP8B1 gene transcription (Pathway 3). Abbreviations: CYP7A1, cholesterol 7α-hydroxylase; CYP8B1, sterol 12α-hydroxylase; CYP27A1, sterol 27-hydroxylase; CYP7B1, oxysterol 7α-hydroxylase; CA, cholic acid; CDCA, chenodeoxycholic acid; MCA-muricholic acid; DCA, deoxycholic acid; HCA, hyodeoxycholic acid; MDCA, murideoxycholic acid; HDCA, hyodeoxycholic acid; UDCA, ursodeoxycholic acid; LCA, lithocholic acid; FGF15, fibroblast growth factor 15; FGFR4, FGF receptor 4; FXR, farnesoid X receptor; SHP, small heterodimer partner; MAFG, V-Maf Avian Musculoaponeurotic Fibrosarcoma Oncogene Homolog G.T, tauro-conjugated bile acids.
Paper: Negative feedback regulation of bile acid metabolism: impact on liver metabolism and diseases. John Y. L. Chiang. Hepatology. 2015 Oct;62(4):1315-1317. PMC4589461, F1
Pathway figure: Negative feedback regulation of bile acid metabolism: impact on liver metabolism and diseases
